Reaction: Periplasmic O antigen group O:43 polysaccharide with a long chain length (25 repeat units) (MNXM1092343) + 24 undecaprenyl diphosphate (MNXM1364680) = 25 Periplasmic O antigen group O:43 repeat unit on undecaprenyl diphosphate carrier (MNXM1094373)
Not balanced or not checked.
Compounds:
- Periplasmic O antigen group O:43 polysaccharide with a long chain length (25 repeat units) (MNXM1092343; biggM:OA43__L)
- undecaprenyl diphosphate (MNXM1364680; chebi:53042), C55H92O7P2, charge 0, SMILES CC(C)=CCCC(C)=CCCC(C)=CCCC(C)=CCCC(C)=CCCC(C)=CCCC(C)=CCCC(C)=CCCC(C)=CCCC(C)=CCCC(C)=CCOP(=O)(O)OP(=O)(O)O
- Periplasmic O antigen group O:43 repeat unit on undecaprenyl diphosphate carrier (MNXM1094373; biggM:udcdpglcnac_a1_3_galnac_b1_3_gal_a1_3_gal_a1_2_fuc)

The same reaction in each source database:
- BiGG: 24 Undecaprenyl diphosphate + Periplasmic O antigen group O:43 polysaccharide with a long chain length (25 repeat units) = 25 Periplasmic O antigen group O:43 repeat unit on undecaprenyl diphosphate carrier

Names: O-antigen group O:43 polymerase yielding a long O antigen chain length (25 repeat units)

Source identifiers: BiGG OA43PL
MetaNetX MNXR159957
